NLK: pathway-derived functional interactions
Reactome functional interaction network. Organism: Homo sapiens.

NLK acts on [activation] MYB.
NLK acts on [catalysis] TCF7L1.
NLK inhibits (-) [inhibition] CREBBP, CTBP1, HNF1A, HNF4A, NCOA3, TLE1, TLE5.
NLK is acted on by [activation, catalysis] MAP3K7.
NLK is acted on by [activation] HIPK2, TAB1, TAB2.
NLK is functionally linked, without direction, to [catalysis, inhibition] CTNNB1, LEF1, TCF7L2.
NLK is functionally linked, without direction, to [same complex, shared input] CHD7, PPARG, SETDB1.